# C1c-C5a:*-*:C1a+C1c+O1a-C1a+C5a+O5a; C1c-C5a:*-*:C1c+C1y+O1a-C5a+C1y+O5a
KEGG reaction class RC02162 (atom-type changes at the reaction centre, the different atoms and the matched atoms)

Substrate-product pairs
- Tetrahydrobiopterin / 6-Pyruvoyltetrahydropterin
- 6-Pyruvoyltetrahydropterin / L-threo-Tetrahydrobiopterin

Reactions
- Tetrahydrobiopterin + 2 NADP+ <=> 6-Pyruvoyltetrahydropterin + 2 NADPH + 2 H+ (R08208)
- L-threo-Tetrahydrobiopterin + 2 NADP+ <=> 6-Pyruvoyltetrahydropterin + 2 NADPH + 2 H+ (R09990)

Pathways
- Folate biosynthesis (rn00790)
- Metabolic pathways (rn01100)
- Biosynthesis of cofactors (rn01240)

Orthologs
- sepiapterin reductase [EC:1.1.1.153] (K00072)
- sepiapterin reductase [EC:1.1.1.325] (K17745)
